Reaction: Phosphatidylglycerol + Aminoacyl-tRNA <-> tRNA + Aminoacyl-phosphatidylglycerol (SABIO-RK)